Relations of Homo sapiens HMGCL in Comparative Toxicogenomics Database, through Pathway Commons
This database curates links between chemicals and genes. Its gene-to-gene pairs are inferred by rule, often only because both genes are linked to the same chemical, so the cited papers may not show a direct effect.

HMGCL is affected by 17beta-estradiol [PMID 18556351, 23019147, 31614463]; Bisphenol B [PMID 34186270]; CGP 52608 [PMID 28238834]; N(alpha)-methyl-L-tryptophan [PMID 31054353]; all-trans-retinoic acid [PMID 23724009]; aristolochic acid A [PMID 33212167]; atrazine [PMID 22378314]; benzo[a]pyrene [PMID 22316170, 27901495]; bisphenol A [PMID 29275510, 30816183, 32528016, 33221593, 33243503]; bisphenol F [PMID 34186270]; cadmium atom [PMID 35301059]; cisplatin [PMID 27594783]; copper(II) sulfate [PMID 19549813]; cyclosporin A [PMID 20106945, 25562108]; dicrotophos [PMID 28302478]; dinophysistoxin 1 [PMID 28939011]; ethyl methanesulfonate [PMID 23649840]; formaldehyde [PMID 23649840]; genistein [PMID 20884965]; hydralazine [PMID 17183730]; lead(0) [PMID 19921347]; methyl methanesulfonate [PMID 23649840]; niclosamide [PMID 31398420, 36318118]; paracetamol [PMID 22230336, 25704631, 33387578]; perfluorooctanoic acid [PMID 26879310, 34958885].
HMGCL is affected by quercetin [PMID 21632981]; silicon dioxide [PMID 25895662]; sunitinib [PMID 31533062]; thapsigargin [PMID 22378314]; tunicamycin [PMID 22378314]; valproic acid [PMID 17183730, 23179753].
HMGCL is in a complex with RORA.